Reaction: H+ + NADPH + O2 + 3beta-Hydroxyandrost-5-en-17-one <-> H2O + NADP+ + 3beta,7alpha-Dihydroxyandrost-5-en-17-one (SABIO-RK)

Mus musculus: With reduced flavin or flavoprotein as one donor, and incorporation of one atom of oxygen (EC 1.14.14), Cyp7b1 (Q60991). Source: Cyp7b, a novel brain cytochrome P450, catalyzes the synthesis of neurosteroids 7alpha-hydroxy dehydroepiandrosterone and 7alpha- hydroxy pregnenolone (PMID 9144166).
  - H+ + NADPH + 3beta-Hydroxyandrost-5-en-17-one + O2 => NADP+ + 3beta,7alpha-Dihydroxyandrost-5-en-17-one + H2O; tissue brain